Signaling and regulation of PRR-induced autophagy
Toll-like receptors in control of immunological autophagy. MA Delgado, et al. Cell Death Differ. ;16(7):976-983. PMC2788936, F3

Signaling and regulation of PRR-induced autophagy. 1. PAMP agonists stimulate TLRs (TLR4 and TLR7/TLR8 are depicted) leading to signaling through adaptors (TRAM–TRIF or MAL–MyD88) and downstream kinases (not shown – see text). 2. One molecular mechanism linking TLR signaling and autophagy induction is the association of Beclin 1 (a key regulator of autophagy) and MyD88-containing protein complexes, affecting Bcl-2–Beclin 1 interactions: when Bcl-2 is in a complex with Beclin-1 this inhibits autophagy; when Bcl-2 dissociates from Beclin 1 (as shown to be the case downstream of TLR4 signaling), Beclin-1 (along with other Atg factors and type III PI3K hVPS34, not shown) is free to initiate autophagy. 3. Autophagy can act as a topological inversion device delivering PAMP molecules to endosomal TLRs. Note that the topological inversion occurs by sequestration of cytosolic PAMPs (e.g. from a replicating virus) into the autophagosome, in which they now are in organellar lumen, which puts them topologically on the same side of the membrane as the receptor domain of endosomal TLRs. 4. PGRP-LE, a Drosophila PRR, reacts to bacterial PAMPs and induces autophagy as an innate immunity output protecting the fly from infection in vivo. 5. Inhibitory action of PAMP through NF-κB on autophagy. Inhibition of autophagy by NF-κB has been earlier described in the context of TNF-α signaling. A balance between activating/amplifying pathways 1,2, and 3, and inhibitory signaling through pathway 5 may determine the net outcome in terms of induction or inhibition of autophagy. These relationships have not been explored, but need to be delineated. 6–8, immunological outputs of PAMP–PRR–autophagy cascade: 6. Autophagy induced by PAMPs may result in direct elimination of offending microbes. 7. Autophagy assists cytosolic antigen delivery to MHC II processing and loading compartments, akin to the delivery of cytosolic PAMPs to the lumenal domains of endosomal TLRs. It is not known whether PRR-induced autophagy assists endogenous antigen MHC II presentation, but this can be predicted from the depicted circuitry. 8. Autophagy may inhibit IL-1β activation or secretion; it is not known whether autophagy acts on inflammasome, an apparatus that processes inactive pro-IL-1β and secretes it as active IL-1β, normally activated by PAMPs or danger-associated molecular patterns (DAPMs) – body’s own molecules also known as ‘alarmins’ capable of inducing inflammation and defenses. 9. When individual PAMP–PRR pairs do not activate autophagy, it is possible that a combinatorial engagement of multiple PRRs may be needed to activate autophagy (as shown for TLR2/6 plus Dectin). Green arrows and boxes, positive regulatory pathways and molecules; Red arrows and letters, negative regulatory pathways; Gray arrows, immunological outputs. A colour version of this figure is available online

Text mining of the figure suggests these Homo sapiens genes: TLR4, MYD88, IL18
